Pyruvic Acid
Cavia porcellus, Comparative Toxicogenomics Database, MeSH D019289

Effects on cell and tissue processes:
- [VX-agent affects metabolic process] which affects the abundance of Pyruvic Acid, in Plasma (PMID 32720192)
